Regulator: MAPK9 (mitogen-activated protein kinase 9)
Species: Homo sapiens
Database: CollecTRI2
Regulator class: candidate transcription cofactor
Content: signed links from curated resources and from text mining of abstracts (ExTRI2); counts in brackets are statements of an increase or a decrease

Activated targets (166):
- ABCB1: ExTRI2; PMID 23418897
- ABCB4: ExTRI2 (2 up, 0 down); PMID 14622133
- ABCC1: ExTRI2; PMID 15880572
- ABCC3: ExTRI2; PMID 22105759
- ACHE: ExTRI2; PMID 16715131
- ADARB1: ExTRI2; PMID 23139803
- ADGRE1: ExTRI2; PMID 31149833
- ADIPOQ: ExTRI2; PMID 28887384
- AGTR1 (angiotensin II receptor type 1): ExTRI2; PMID 30670978
- AKT1: ExTRI2 (2 up, 2 down); PMID 21779479, 25435694
- APOL1: ExTRI2; PMID 26699492
- AQP1: ExTRI2 (2 up, 0 down); PMID 12600999
- ARHGEF12: ExTRI2 (2 up, 0 down); PMID 24740538
- ATF2 (activating transcription factor 2): ExTRI2 (3 up, 0 down); PMID 10913135, 10777545, 12970763, 8824588, 20886655, 21706057, 15658002, 15977985 and 1 more
- ATF3: ExTRI2 (4 up, 0 down); PMID 8576171, 22003962, 10979959, 10440233
- ATOH1: ExTRI2; PMID 28098247
- ATP2A2: ExTRI2 (4 up, 0 down); PMID 33334123
- BACE1: ExTRI2 (2 up, 0 down); PMID 15659232
- BECN1: ExTRI2; PMID 33665189
- CAMK2G: ExTRI2 (8 up, 0 down); PMID 29360953, 29352041, 33590296
- CASP14: ExTRI2; PMID 27096061
- CASP8: ExTRI2 (4 up, 0 down); PMID 16571730, 16979778
- CCL2: ExTRI2 (5 up, 1 down); PMID 23262985, 18443042, 17785791
- CCL4: ExTRI2 (3 up, 0 down); PMID 30964608
- CCN2: ExTRI2; PMID 12760970
- CCN5 (cellular communication network factor 5): ExTRI2; PMID 16939222
- CCND1: ExTRI2 (5 up, 0 down); PMID 8917510, 25198581, 10066798, 28368408, 21726611
- CCND2: ExTRI2; PMID 11082292
- CD68: ExTRI2; PMID 25494542
- CD80: ExTRI2; PMID 16237059
- CDK4: ExTRI2 (2 up, 0 down); PMID 28368408, 21726611
- CDKN1A: ExTRI2 (3 up, 1 down); PMID 10669748, 22183962, 10825181, 18239173, 9443618
- CEBPA: ExTRI2; PMID 28887384
- CEBPB: ExTRI2; PMID 20979051
- CELF1: ExTRI2; PMID 24740539
- CFLAR: ExTRI2; PMID 16469705
- CIDEC (cell death inducing DFFA like effector c): ExTRI2; PMID 21636835
- CLDN8 (claudin 8): ExTRI2; PMID 19605737
- CNTF: ExTRI2; PMID 18992343
- CREB1 (cAMP responsive element binding protein 1): ExTRI2; PMID 10491574
- CXCL8: ExTRI2 (16 up, 1 down); PMID 9726973, 20952496, 26687822, 18252863, 17996917, 16324699, 15603921, 11050078 and 8 more
- CXCR5: ExTRI2; PMID 11211936
- CYP1A1: ExTRI2; PMID 15272135
- DAXX: ExTRI2; PMID 9545376
- DEFB4A: ExTRI2; PMID 27526049
- DEFB4B: ExTRI2; PMID 15494486
- DNMT1: ExTRI2 (5 up, 1 down); PMID 26362062, 33316384, 27421653, 31819506
- DUSP1 (dual specificity phosphatase 1): ExTRI2 (8 up, 0 down); PMID 8557667, 9013447, 24308939, 10212278, 9774360
- DUSP4: ExTRI2; PMID 24308939
- DUSP5: ExTRI2; PMID 24308939
- DUSP8: ExTRI2; PMID 25418215
- DYRK1B: ExTRI2; PMID 17583556
- ECE1: ExTRI2; PMID 16831983
- EDN1: ExTRI2; PMID 28820947
- EFNA1: ExTRI2 (3 up, 0 down); PMID 11278471
- EGR1: ExTRI2; PMID 22577133
- EOMES: ExTRI2; PMID 17301952
- EPAS1: ExTRI2 (2 up, 0 down); PMID 29118187
- EPHB1: ExTRI2; PMID 11085983
- EPO: ExTRI2; PMID 29118187
- ERRFI1: ExTRI2; PMID 11429782
- EZH2: ExTRI2 (4 up, 2 down); PMID 26362062, 27421653, 31819506, 21515604
- F3: ExTRI2 (2 up, 0 down); PMID 34478715, 27761579
- FABP4: ExTRI2; PMID 28887384
- FAS: ExTRI2 (2 up, 0 down); PMID 14646222
- FASLG: ExTRI2; PMID 11756562
- FGF2: ExTRI2; PMID 10705989
- FOS: ExTRI2 (9 up, 0 down); PMID 10873670, 10571780, 10637132, 9234735, 19426800, 10428063, 16324193
- FOSL1 (FOS like 1, AP-1 transcription factor subunit): ExTRI2; PMID 28915613
- FOXO3: ExTRI2 (2 up, 0 down); PMID 18287535
- GAB2: ExTRI2; PMID 21779479
- GADD45A: ExTRI2 (6 up, 0 down); PMID 19714865, 16973625, 22399598
- GCLC: ExTRI2; PMID 18550274
- GDNF (glial cell derived neurotrophic factor): ExTRI2; PMID 10962024
- GFAP: ExTRI2; PMID 17038307
- GZMB: ExTRI2; PMID 17301952
- HDC: ExTRI2; PMID 9341140
- HIF1A: ExTRI2 (5 up, 0 down); PMID 22910906, 29118187
- HMGB1: ExTRI2; PMID 29298863
- HMOX1: ExTRI2 (2 up, 0 down); PMID 35453404, 25652453, 20188821
- HRH4: ExTRI2; PMID 29863427
- HSPA12B: ExTRI2; PMID 20488464
- HSPA1A: ExTRI2; PMID 18239173
- HSPA5: ExTRI2; PMID 23171849
- HSPE1: ExTRI2; PMID 34513791
- ICAM1: ExTRI2 (3 up, 0 down); PMID 12600107, 18550274, 12714566
- ID1: ExTRI2; PMID 20434519
- IL12B: ExTRI2 (6 up, 1 down); PMID 20483637, 19380768, 17785791, 15611045
- IL1A: ExTRI2; PMID 33952842
- IL1B: ExTRI2 (4 up, 0 down); PMID 28643288, 22727020, 29863427
- IL2: ExTRI2 (8 up, 1 down); PMID 9727049, 10092768, 10022889, 9575191, 11927626
- IL6: ExTRI2 (11 up, 5 down); PMID 9726973, 23624146, 18552402, 12626566, 20945380, 15611045, 21682888, 26687822 and 5 more
- IL9: ExTRI2; PMID 20483637
- JUN: ExTRI2 (19 up, 5 down); PMID 17074809, 9464996, 10913135, 16973441, 8728040, 19806201, 12970763, 22946646 and 28 more
- KDR: ExTRI2; PMID 19265684
- LDHA: ExTRI2 (3 up, 0 down); PMID 38163874
- MAP1LC3A: ExTRI2; PMID 24735948
- MAP3K14: ExTRI2; PMID 9582383
- MAP3K8: ExTRI2 (2 up, 0 down); PMID 10896655
- MAPK1: ExTRI2; PMID 21357683
- MAPK8: ExTRI2 (9 up, 3 down); PMID 15816869, 9092556, 15350216, 10022881, 9422734, 9079627, 9407138, 16339111 and 6 more
- MAPKAPK2 (MAPK activated protein kinase 2): ExTRI2; PMID 15956580
- MICA: ExTRI2; PMID 17699811
- MKNK1: ExTRI2; PMID 15956580
- MMP1: ExTRI2 (2 up, 0 down); PMID 9478967, 9478985
- MMP12: ExTRI2 (2 up, 0 down); PMID 20051654
- MMP13: ExTRI2 (4 up, 1 down); PMID 11435459, 11212179, 20008718, 11156425
- MMP2 (matrix metallopeptidase 2): ExTRI2; PMID 19072741
- MMP3: ExTRI2; PMID 25393585
- MMP9: ExTRI2 (8 up, 0 down); PMID 17615683, 24502696, 30468094, 16520344, 37658104, 23505448, 11716547, 20008718
- MUC1: ExTRI2; PMID 25971429
- NFATC4: ExTRI2; PMID 17875713
- NGF: ExTRI2; PMID 22217202
- NOS2: ExTRI2 (3 up, 0 down); PMID 10593906, 20541731, 15013857
- NOTCH2: ExTRI2; PMID 22249269
- NPPA: ExTRI2 (2 up, 0 down); PMID 9515026, 9155015
- NR1I3: ExTRI2; PMID 19302787
- NTF3: ExTRI2; PMID 22544632
- OGG1 (8-oxoguanine DNA glycosylase): ExTRI2; PMID 25463392
- OPRM1: ExTRI2; PMID 20534436
- PARP14: ExTRI2; PMID 23045269
- PCK2: ExTRI2; PMID 12217859
- PCSK9: ExTRI2; PMID 28232185
- PDGFB: ExTRI2 (2 up, 0 down); PMID 22004089
- PHB1: ExTRI2; PMID 21961024
- PLA2G4A: ExTRI2; PMID 20167866
- PLAT: ExTRI2; PMID 21174002
- PLAU: ExTRI2 (6 up, 0 down); PMID 15031204, 11676474, 15557793
- PLAUR: ExTRI2 (2 up, 0 down); PMID 15040011
- PMAIP1: ExTRI2; PMID 23593480
- PRNP: ExTRI2; PMID 19597535
- PTGER1: ExTRI2; PMID 19277991
- PTGER2: ExTRI2 (2 up, 0 down); PMID 12743126
- PTGS2: ExTRI2 (17 up, 0 down); PMID 20200402, 26687822, 14704277, 16172382, 35497094, 12743126, 10930430, 25201048 and 5 more
- PTX3: ExTRI2; PMID 16339571
- RELB: ExTRI2; PMID 15596805
- RETN: ExTRI2; PMID 17890220
- RPS6KA1: ExTRI2; PMID 27580989, 11278279
- RUNX2: ExTRI2; PMID 35955423
- RYR2: ExTRI2; PMID 33334123
- S100A6: ExTRI2; PMID 30118888
- SCG2: ExTRI2; PMID 26378181
- SELE: ExTRI2 (2 up, 0 down); PMID 9837893
- SERPINA1: ExTRI2; PMID 28073160
- SESN2: ExTRI2; PMID 30258193
- SIRT1: ExTRI2; PMID 18838864
- SNCA: ExTRI2; PMID 12868068
- SREBF1: ExTRI2; PMID 23515281
- SRF: ExTRI2; PMID 9491889
- SSTR5: ExTRI2; PMID 11741322
- STAT3 (signal transducer and activator of transcription 3): ExTRI2; PMID 38163874, 26120912, 28801966
- TBX21: ExTRI2; PMID 17301952
- TCP1: ExTRI2; PMID 16466687
- TH: ExTRI2 (2 up, 0 down); PMID 19190257
- TIMP1: ExTRI2; PMID 24279124
- TMEFF2: ExTRI2; PMID 28762604
- TNF: ExTRI2 (10 up, 0 down); PMID 9177222, 18799179, 17056565, 15611045, 26443849, 22392694, 17902045, 28643288 and 1 more
- TNFAIP3: ExTRI2; PMID 33241420
- TOP2A: ExTRI2; PMID 10597316
- TP53: ExTRI2 (8 up, 2 down); PMID 29344219, 25970777, 19147541, 22183962, 22366412, 15778501, 34144191, 17525747 and 3 more
- TSLP: ExTRI2 (2 up, 0 down); PMID 22888172
- VCAM1: ExTRI2; PMID 12919942
- VEGFA: ExTRI2 (7 up, 0 down); PMID 12570801, 12717136, 16328781, 17530707, 14602779, 20114091, 18853132
- VIM: ExTRI2; PMID 37957865
- WNT10B: ExTRI2; PMID 17334647
- ZFP36: ExTRI2; PMID 19106809

Repressed targets (64):
- ABCG1 (ATP binding cassette subfamily G member 1): ExTRI2; PMID 19713213
- ABCG2 (ATP binding cassette subfamily G member 2 (JR blood group)): ExTRI2 (1 up, 1 down); PMID 16415123, 22870247
- ACAN (aggrecan): ExTRI2 (1 up, 1 down); PMID 26663140, 25776267
- ACTA1 (actin alpha 1, skeletal muscle): ExTRI2; PMID 33952842
- APOA1 (apolipoprotein A1): ExTRI2; PMID 24038215
- APP (amyloid beta precursor protein): ExTRI2; PMID 20430442
- AXIN2 (axin 2): ExTRI2 (0 up, 2 down); PMID 37957865
- BAX (BCL2 associated X, apoptosis regulator): ExTRI2; PMID 19053047
- BCL2 (BCL2 apoptosis regulator): ExTRI2; PMID 15900413, 25958204, 33946898
- BCL2L1 (BCL2 like 1): ExTRI2; PMID 25958204
- BCL2L11 (BCL2 like 11): ExTRI2 (1 up, 2 down); PMID 22158036, 27494776, 26418950, 19405983, 19053047
- BCL3 (BCL3 transcription coactivator): ExTRI2; PMID 19806201
- BRCA1 (BRCA1 DNA repair associated): ExTRI2 (1 up, 1 down); PMID 25970777, 11692153
- CALR (calreticulin): ExTRI2; PMID 17173188
- CASP3 (caspase 3): ExTRI2 (1 up, 1 down); PMID 22719931, 15171819, 15900413
- CASP9 (caspase 9): ExTRI2; PMID 17483091
- CDC25B (cell division cycle 25B): ExTRI2; PMID 19638579
- CDKN2A (cyclin dependent kinase inhibitor 2A): ExTRI2; PMID 20354187
- CLDN9 (claudin 9): ExTRI2; PMID 19605737
- CLPP (caseinolytic mitochondrial matrix peptidase proteolytic subunit): ExTRI2; PMID 34513791
- COL1A2 (collagen type I alpha 2 chain): ExTRI2; PMID 12393755
- CTNNB1 (catenin beta 1): ExTRI2 (1 up, 5 down); PMID 19675674, 37957865
- CYLD (CYLD lysine 63 deubiquitinase): ExTRI2; PMID 23575688
- CYP11A1 (cytochrome P450 family 11 subfamily A member 1): ExTRI2; PMID 8885243
- DDIT3 (DNA damage inducible transcript 3): ExTRI2; PMID 23171849
- ELAVL1 (ELAV like RNA binding protein 1): ExTRI2; PMID 24740539
- EPS8 (EGFR pathway substrate 8, signaling adaptor): ExTRI2 (0 up, 2 down); PMID 21357683
- ESR1 (estrogen receptor 1): ExTRI2 (0 up, 2 down); PMID 25970777, 22634477
- FLG (filaggrin): ExTRI2; PMID 28347830
- GATA4 (GATA binding protein 4): ExTRI2; PMID 27703224
- GJA1 (gap junction protein alpha 1): ExTRI2; PMID 24236122
- GLUL (glutamate-ammonia ligase): ExTRI2; PMID 20094041
- GPX4 (glutathione peroxidase 4): ExTRI2; PMID 34601499
- GSK3B (glycogen synthase kinase 3 beta): ExTRI2 (1 up, 1 down); PMID 19675674
- HSF1 (heat shock transcription factor 1): ExTRI2; PMID 14502236
- HSPA4 (heat shock protein family A (Hsp70) member 4): ExTRI2 (4 up, 4 down); PMID 20566634, 23554085, 23639288, 10462506, 14502236, 16492569, 9271409
- HSPB1 (heat shock protein family B (small) member 1): ExTRI2 (2 up, 2 down); PMID 20566634, 23639288
- HSPD1 (heat shock protein family D (Hsp60) member 1): ExTRI2; PMID 10462506, 34513791
- IFNG (interferon gamma): ExTRI2 (1 up, 2 down); PMID 17998313, 17301952
- KRT1 (keratin 1): ExTRI2; PMID 23029228
- KRT10 (keratin 10): ExTRI2; PMID 23029228
- LGALS3 (galectin 3): ExTRI2; PMID 33952842
- LIF (LIF interleukin 6 family cytokine): ExTRI2; PMID 18552402
- MAP2K7 (mitogen-activated protein kinase kinase 7): ExTRI2 (1 up, 1 down); PMID 26443849, 12220515
- MCL1 (MCL1 apoptosis regulator, BCL2 family member): ExTRI2 (0 up, 2 down); PMID 19249395
- MSR1 (macrophage scavenger receptor 1): ExTRI2; PMID 15567863
- MYC (MYC proto-oncogene, bHLH transcription factor): ExTRI2; PMID 17959882
- NFE2L2 (NFE2 like bZIP transcription factor 2): ExTRI2 (0 up, 2 down); PMID 30622669
- NOTCH1 (notch receptor 1): ExTRI2 (0 up, 3 down); PMID 25970777, 27941886
- PDK4 (pyruvate dehydrogenase kinase 4): ExTRI2; PMID 20094041
- POLI (DNA polymerase iota): ExTRI2; PMID 19450626, 15805466
- POU4F2 (POU class 4 homeobox 2): ExTRI2; PMID 22353563
- POU5F1 (POU class 5 homeobox 1): ExTRI2 (0 up, 2 down); PMID 24090933
- PTGES (prostaglandin E synthase): ExTRI2 (2 up, 1 down); PMID 16627484
- RELA (RELA proto-oncogene, NF-kB subunit): ExTRI2 (1 up, 1 down); PMID 27421653, 31819506
- SERPINE1 (serpin family E member 1): ExTRI2 (1 up, 1 down); PMID 18032450, 21174002, 16025396
- SLC10A2 (solute carrier family 10 member 2): ExTRI2; PMID 24309182
- SLC5A5 (solute carrier family 5 member 5): ExTRI2 (1 up, 2 down); PMID 20629553, 28990511
- SMAD3 (SMAD family member 3): ExTRI2; PMID 27703224
- TBP (TATA-box binding protein): ExTRI2 (0 up, 4 down); PMID 17074809, 19620725
- TFAP2A (transcription factor AP-2 alpha): ExTRI2; PMID 17556364
- TGFB1 (transforming growth factor beta 1): ExTRI2 (1 up, 3 down); PMID 15260977, 11504555, 28875468, 10708950
- TLR9 (toll like receptor 9): ExTRI2 (1 up, 1 down); PMID 20665951, 22055432
- ZKSCAN3 (zinc finger with KRAB and SCAN domains 3): ExTRI2; PMID 30979895

Targets with no sign in the literature, given a positive sign by the database's default rules (38):
- ABL1 (ABL proto-oncogene 1, non-receptor tyrosine kinase): ExTRI2; PMID 9916993
- BDP1 (BDP1 general transcription factor IIIB subunit): ExTRI2; PMID 19620725
- BRF1 (BRF1 general transcription factor IIIB subunit): ExTRI2; PMID 19620725
- BTG1 (BTG anti-proliferation factor 1): ExTRI2; PMID 17353275
- CCNA2 (cyclin A2): ExTRI2; PMID 12429981
- CCNB1 (cyclin B1): ExTRI2; PMID 12429981
- CD86 (CD86 molecule): ExTRI2; PMID 21839715
- CDC25C (cell division cycle 25C): ExTRI2; PMID 12742231
- CDK1 (cyclin dependent kinase 1): ExTRI2; PMID 12742231
- CDKN1C (cyclin dependent kinase inhibitor 1C): ExTRI2; PMID 22569127
- CIDEA (cell death inducing DFFA like effector a): ExTRI2; PMID 21636835
- DUSP10 (dual specificity phosphatase 10): ExTRI2; PMID 32014456
- ELK1 (ETS transcription factor ELK1): ExTRI2; PMID 7651411
- FOXO1 (forkhead box O1): ExTRI2; PMID 19837872
- INSR (insulin receptor): ExTRI2; PMID 30734928
- LOX (lysyl oxidase): ExTRI2; PMID 29472856
- MAP3K1 (mitogen-activated protein kinase kinase kinase 1): ExTRI2; PMID 17894894
- MAP3K10 (mitogen-activated protein kinase kinase kinase 10): ExTRI2; PMID 11278395
- MAP3K13 (mitogen-activated protein kinase kinase kinase 13): ExTRI2; PMID 18856057
- MAP4K1 (mitogen-activated protein kinase kinase kinase kinase 1): ExTRI2; PMID 11278340
- MAPK3 (mitogen-activated protein kinase 3): ExTRI2; PMID 28801966
- MAPT (microtubule associated protein tau): ExTRI2; PMID 16772869
- MIR128-1 (microRNA 128-1): ExTRI2; PMID 27893811
- NFATC1 (nuclear factor of activated T cells 1): ExTRI2; PMID 22470386
- NOS3 (nitric oxide synthase 3): ExTRI2; PMID 20089932
- NUCLEOLIN (nucleolin multifunctional protein): ExTRI2; PMID 22910906
- PARP1 (poly(ADP-ribose) polymerase 1): ExTRI2; PMID 23045269
- PLK4 (polo like kinase 4): ExTRI2; PMID 23653187
- POU6F1 (POU class 6 homeobox 1): ExTRI2; PMID 10022889
- RMDN3 (regulator of microtubule dynamics 3): ExTRI2; PMID 20534829
- RRN3 (RNA polymerase I transcription factor RRN3): ExTRI2; PMID 19450626
- RXRA (retinoid X receptor alpha): ExTRI2; PMID 19767119
- SAT1 (spermidine/spermine N1-acetyltransferase 1): ExTRI2; PMID 12798351
- TLR1 (toll like receptor 1): ExTRI2; PMID 17664270
- TLR4 (toll like receptor 4): ExTRI2; PMID 28078007
- TNFSF13B (TNF superfamily member 13b): ExTRI2; PMID 24506956
- TRAP1 (TNF receptor associated protein 1): ExTRI2; PMID 10462506
- UGT1A1 (UDP glucuronosyltransferase family 1 member A1): ExTRI2; PMID 19719783
